Complex: Aip1-Ire1-Traf2, ER stress induced complex
Organism: Mus musculus
Source: CORUM 5.0

Subunits:
Dab2ip
Ern1
Traf2